Phosphatidylethanolamine biosynthesis in Clostridium botulinum (strain Loch Maree / Type A3)

Class: Phospholipid metabolism

Sub-pathway: phosphatidylethanolamine from CDP-diacylglycerol
Step 2 of 2: Phosphatidylserine decarboxylase proenzyme, gene psd (CLK_3158), UniProt B1L1M1, EC 4.1.1.65
  a 1,2-diacyl-sn-glycero-3-phospho-L-serine + H(+) = a 1,2-diacyl-sn-glycero-3-phosphoethanolamine + CO2 [RHEA:20828]
  Cofactors: pyruvate
  Location: Cell membrane; Peripheral membrane protein
  Function: Catalyzes the formation of phosphatidylethanolamine (PtdEtn) from phosphatidylserine (PtdSer).
  Evidence for the pathway: by sequence model
